IRS4: innate immunity interactions
Curated in InnateDB. Organism: Homo sapiens.

Complex of 4 interactors (physical association). affinity chromatography technology, kidney cell line, PMID 12052866
GRB2 interacts with IRS4 (physical association). coimmunoprecipitation, epithelial cell, embryonic fibroblast cell line, PMID 15316024; affinity chromatography technology, PMID 9553137; affinity chromatography technology, PMID 21706016
IRS4 interacts with SHC1 (physical association). coimmunoprecipitation, epithelial cell, embryonic fibroblast cell line, PMID 15316024
IRS4 physically interacts with Socs6 (physical interaction). affinity chromatography technology, kidney cell line, PMID 12052866
IRS4 physically interacts with Socs7 (physical interaction). affinity chromatography technology, kidney cell line, PMID 12052866